# aromatase  (C7-C12 aromatase (ARO/CYC), mtmQ)

Organism: Bacteria
EC: 4.2.1.-

## Reactions catalysed
Ureidopropionic acid + NADPH + Hydrogen Ion <=> C-9 Reduced nonaketamide + NADP + Nonaketamide monocyclic intermediate
	 3,5,7,9,11,13,15-Heptaoxo-hexadecanoyl-[acp] <=> 7,9,12-Octaketide intermediate 1 + 7,9,12-Octaketide intermediate 2 + 7,9,12-Octaketide intermediate 3
7,9,12-Octaketide intermediate 2 <=> 7,9,12-Octaketide intermediate 3 + 2 Water
7,12-Decaketide intermediate 1 <=> Decaketide tricyclic intermediate + Water

## Transport
	 3,5,7,9,11,13,15-Heptaoxo-hexadecanoyl-[acp] [Cytoplasm] <=> 7,9,12-Octaketide intermediate 1 [Cytoplasm] + 7,9,12-Octaketide intermediate 2 [Cytoplasm] + 7,9,12-Octaketide intermediate 3 [Cytoplasm] + Octaketide bicyclic intermediate [Cytoplasm]; enzyme in Cytoplasm